Equation: N(1)-(5-phospho-beta-D-ribosyl)glycinamide + formate + ATP = N(2)-formyl-N(1)-(5-phospho-beta-D-ribosyl)glycinamide + ADP + phosphate + H(+)
Left side:
- N(1)-(5-phospho-beta-D-ribosyl)glycinamide [N1-(5-phospho-β-D-ribosyl)glycinamide(1−)]: CHEBI:143788; formula C7H14N2O8P, charge -1; SMILES [NH3+]CC(=O)N[C@@H]1O[C@H](COP(=O)([O-])[O-])[C@@H](O)[C@H]1O
- formate: CHEBI:15740; formula CHO2, charge -1; SMILES O=C[O-]
- ATP [ATP(4−)]: CHEBI:30616; formula C10H12N5O13P3, charge -4; SMILES Nc1ncnc2c1ncn2[C@@H]1O[C@H](COP(=O)([O-])OP(=O)([O-])OP(=O)([O-])[O-])[C@@H](O)[C@H]1O
Right side:
- N(2)-formyl-N(1)-(5-phospho-beta-D-ribosyl)glycinamide [N2-formyl-N1-(5-phospho-β-D-ribosyl)glycinamide(2−)]: CHEBI:147286; formula C8H13N2O9P, charge -2; SMILES O=CNCC(=O)N[C@@H]1O[C@H](COP(=O)([O-])[O-])[C@@H](O)[C@H]1O
- ADP [ADP(3−)]: CHEBI:456216; formula C10H12N5O10P2, charge -3; SMILES Nc1ncnc2c1ncn2[C@@H]1O[C@H](COP(=O)([O-])OP(=O)([O-])[O-])[C@@H](O)[C@H]1O
- phosphate [hydrogenphosphate]: CHEBI:43474; formula HO4P, charge -2; SMILES O=P([O-])([O-])O
- H(+) [hydron]: CHEBI:15378; formula H, charge 1; SMILES [H+]
Reaction SMILES (left to right): [NH3+]CC(=O)N[C@@H]1O[C@H](COP(=O)([O-])[O-])[C@@H](O)[C@H]1O.[H]C(=O)[O-].NC1=NC=NC2=C1N=CN2[C@@H]1O[C@H](COP(=O)([O-])OP(=O)([O-])OP(=O)([O-])[O-])[C@@H](O)[C@H]1O>>O=CNCC(=O)N[C@@H]1O[C@H](COP(=O)([O-])[O-])[C@@H](O)[C@H]1O.NC1=NC=NC2=C1N=CN2[C@@H]1O[C@H](COP(=O)([O-])OP(=O)([O-])[O-])[C@@H](O)[C@H]1O.O=P([O-])([O-])O.[H+]
Status: approved, chemically balanced.

Enzymes curated in Swiss-Prot (225 proteins, 225 organisms):
- Escherichia coli (strain K12): purT (P33221; physiological direction left-to-right; experimental; PMID:8117714, PMID:8501063, PMID:9184151)
- Acinetobacter baumannii (strain ATCC 17978 / DSM 105126 / CIP 53.77 / LMG 1025 / NCDC KC755 / 5377): purT (A3M4Q9; physiological direction left-to-right; by sequence model)
- Acinetobacter baylyi (strain ATCC 33305 / BD413 / ADP1): purT (Q6FAM6; physiological direction left-to-right; by sequence model)
- Actinobacillus pleuropneumoniae serotype 3 (strain JL03): purT (B0BQ46; physiological direction left-to-right; by sequence model)
- Actinobacillus pleuropneumoniae serotype 5b (strain L20): purT (A3N1B2; physiological direction left-to-right; by sequence model)
- Actinobacillus pleuropneumoniae serotype 7 (strain AP76): purT (B3GXZ2; physiological direction left-to-right; by sequence model)
- Aeromonas hydrophila subsp. hydrophila (strain ATCC 7966 / DSM 30187 / BCRC 13018 / CCUG 14551 / JCM 1027 / KCTC 2358 / NCIMB 9240 / NCTC 8049): purT (A0KK42; physiological direction left-to-right; by sequence model)
- Aeromonas salmonicida (strain A449): purT (A4SMX4; physiological direction left-to-right; by sequence model)
- Albidiferax ferrireducens (strain ATCC BAA-621 / DSM 15236 / T118) (Rhodoferax ferrireducens): purT (Q21SJ0; physiological direction left-to-right; by sequence model)
- Alcanivorax borkumensis (strain ATCC 700651 / DSM 11573 / NCIMB 13689 / SK2): purT (Q0VRD0; physiological direction left-to-right; by sequence model)
- Aliivibrio fischeri (strain ATCC 700601 / ES114) (Vibrio fischeri): purT (Q5E4R4; physiological direction left-to-right; by sequence model)
- Anaeromyxobacter dehalogenans (strain 2CP-C): purT (Q2IJJ5; physiological direction left-to-right; by sequence model)
- Azoarcus olearius: purT (A1K4Y1; physiological direction left-to-right; by sequence model)
- Azotobacter vinelandii (strain DJ / ATCC BAA-1303): purT (C1DDZ2; physiological direction left-to-right; by sequence model)
- Bacillus subtilis (strain 168): purT (P39771; physiological direction left-to-right; by sequence model)
- Bacillus velezensis (strain DSM 23117 / BGSC 10A6 / LMG 26770 / FZB42) (Bacillus amyloliquefaciens subsp. plantarum): purT (A7Z0Z2; physiological direction left-to-right; by sequence model)
- Bacteroides fragilis (strain ATCC 25285 / DSM 2151 / CCUG 4856 / JCM 11019 / LMG 10263 / NCTC 9343 / Onslow / VPI 2553 / EN-2): purT (Q5LD90; physiological direction left-to-right; by sequence model)
- Bacteroides fragilis (strain YCH46): purT (Q64UB2; physiological direction left-to-right; by sequence model)
- Bacteroides thetaiotaomicron (strain ATCC 29148 / DSM 2079 / JCM 5827 / CCUG 10774 / NCTC 10582 / VPI-5482 / E50): purT (Q8A9W1; physiological direction left-to-right; by sequence model)
- Bifidobacterium adolescentis (strain ATCC 15703 / DSM 20083 / NCTC 11814 / E194a): purT (A1A0S3; physiological direction left-to-right; by sequence model)
- Bifidobacterium longum (strain NCC 2705): purT (Q8G5B0; physiological direction left-to-right; by sequence model)
- Bordetella avium (strain 197N): purT (Q2KUD7; physiological direction left-to-right; by sequence model)
- Bordetella bronchiseptica (strain ATCC BAA-588 / NCTC 13252 / RB50) (Alcaligenes bronchisepticus): purT (Q7WEY0; physiological direction left-to-right; by sequence model)
- Bordetella parapertussis (strain 12822 / ATCC BAA-587 / NCTC 13253): purT (Q7W3K5; physiological direction left-to-right; by sequence model)
- Bordetella pertussis (strain Tohama I / ATCC BAA-589 / NCTC 13251): purT (Q7W006; physiological direction left-to-right; by sequence model)
- Burkholderia ambifaria (strain ATCC BAA-244 / DSM 16087 / CCUG 44356 / LMG 19182 / AMMD) (Burkholderia cepacia (strain AMMD)): purT (Q0BD59; physiological direction left-to-right; by sequence model)
- Burkholderia cenocepacia (strain HI2424): purT (A0K993; physiological direction left-to-right; by sequence model)
- Burkholderia lata (strain ATCC 17760 / DSM 23089 / LMG 22485 / NCIMB 9086 / R18194 / 383): purT (Q39E61; physiological direction left-to-right; by sequence model)
- Burkholderia mallei (strain ATCC 23344): purT (Q62IF4; physiological direction left-to-right; by sequence model)
- Burkholderia mallei (strain NCTC 10229): purT (A2S4F3; physiological direction left-to-right; by sequence model)
- Burkholderia mallei (strain NCTC 10247): purT (A3MI07; physiological direction left-to-right; by sequence model)
- Burkholderia mallei (strain SAVP1): purT (A1V2C2; physiological direction left-to-right; by sequence model)
- Burkholderia orbicola (strain AU 1054): purT (Q1BUU4; physiological direction left-to-right; by sequence model)
- Burkholderia pseudomallei (strain 1106a): purT (A3NT04; physiological direction left-to-right; by sequence model)
- Burkholderia pseudomallei (strain 1710b): purT (Q3JUJ4; physiological direction left-to-right; by sequence model)
- Burkholderia pseudomallei (strain 668): purT (A3N7B6; physiological direction left-to-right; by sequence model)
- Burkholderia pseudomallei (strain K96243): purT (Q63VY4; physiological direction left-to-right; by sequence model)
- Burkholderia thailandensis (strain ATCC 700388 / DSM 13276 / CCUG 48851 / CIP 106301 / E264): purT (Q2SZW6; physiological direction left-to-right; by sequence model)
- Burkholderia vietnamiensis (strain G4 / LMG 22486) (Burkholderia cepacia (strain R1808)): purT (A4JGK4; physiological direction left-to-right; by sequence model)
- Chlorobaculum tepidum (strain ATCC 49652 / DSM 12025 / NBRC 103806 / TLS) (Chlorobium tepidum): purT (Q8KDJ0; physiological direction left-to-right; by sequence model)
- Chlorobium phaeobacteroides (strain DSM 266 / SMG 266 / 2430): purT (A1BHN0; physiological direction left-to-right; by sequence model)
- Corynebacterium efficiens (strain DSM 44549 / YS-314 / AJ 12310 / JCM 11189 / NBRC 100395): purT (Q8FMB3; physiological direction left-to-right; by sequence model)
- Corynebacterium glutamicum (strain ATCC 13032 / DSM 20300 / JCM 1318 / BCRC 11384 / CCUG 27702 / LMG 3730 / NBRC 12168 / NCIMB 10025 / NRRL B-2784 / 534): purT (Q8NM23; physiological direction left-to-right; by sequence model)
- Corynebacterium glutamicum (strain R): purT (A4QHG1; physiological direction left-to-right; by sequence model)
- Corynebacterium jeikeium (strain K411): purT (Q4JXR6; physiological direction left-to-right; by sequence model)
- Cronobacter sakazakii (strain ATCC BAA-894) (Enterobacter sakazakii): purT (A7MEA0; physiological direction left-to-right; by sequence model)
- Cupriavidus metallidurans (strain ATCC 43123 / DSM 2839 / NBRC 102507 / CH34) (Ralstonia metallidurans): purT (Q1LMC7; physiological direction left-to-right; by sequence model)
- Cupriavidus necator (strain ATCC 17699 / DSM 428 / KCTC 22496 / NCIMB 10442 / H16 / Stanier 337) (Ralstonia eutropha): purT (Q0KAH8; physiological direction left-to-right; by sequence model)
- Cupriavidus pinatubonensis (strain JMP 134 / LMG 1197) (Cupriavidus necator (strain JMP 134)): purT (Q470L8; physiological direction left-to-right; by sequence model)
- Cupriavidus taiwanensis (strain DSM 17343 / BCRC 17206 / CCUG 44338 / CIP 107171 / LMG 19424 / R1) (Ralstonia taiwanensis (strain LMG 19424)): purT (B3R259; physiological direction left-to-right; by sequence model)
- Dechloromonas aromatica (strain RCB): purT (Q47A50; physiological direction left-to-right; by sequence model)
- Delftia acidovorans (strain DSM 14801 / SPH-1): purT (A9BNI6; physiological direction left-to-right; by sequence model)
- Edwardsiella ictaluri (strain 93-146): purT (C5BGW0; physiological direction left-to-right; by sequence model)
- Erwinia tasmaniensis (strain DSM 17950 / CFBP 7177 / CIP 109463 / NCPPB 4357 / Et1/99): purT (B2VJA4; physiological direction left-to-right; by sequence model)
- Erythrobacter litoralis (strain HTCC2594): purT (Q2N8K3; physiological direction left-to-right; by sequence model)
- Escherichia coli (strain K12 / DH10B): purT (B1XHB7; physiological direction left-to-right; by sequence model)
- Escherichia coli (strain K12 / MC4100 / BW2952): purT (C4ZZK6; physiological direction left-to-right; by sequence model)
- Escherichia coli (strain UTI89 / UPEC): purT (Q1RAT6; physiological direction left-to-right; by sequence model)
- Escherichia coli O157:H7: purT (Q8XCJ9; physiological direction left-to-right; by sequence model)
- Escherichia coli O1:K1 / APEC: purT (A1AC10; physiological direction left-to-right; by sequence model)
- Escherichia coli O6:K15:H31 (strain 536 / UPEC): purT (Q0TGY3; physiological direction left-to-right; by sequence model)
- Flavobacterium psychrophilum (strain ATCC 49511 / DSM 21280 / CIP 103535 / JIP02/86): purT (A6GWP9; physiological direction left-to-right; by sequence model)
- Francisella tularensis subsp. holarctica (strain FTNF002-00 / FTA): purT (A7N9C6; physiological direction left-to-right; by sequence model)
- Francisella tularensis subsp. holarctica (strain LVS): purT (Q2A5V8; physiological direction left-to-right; by sequence model)
- Francisella tularensis subsp. holarctica (strain OSU18): purT (Q0BP50; physiological direction left-to-right; by sequence model)
- Francisella tularensis subsp. novicida (strain ATCC 15482 / CCUG 33449 / U112): purT (A0Q8N2; physiological direction left-to-right; by sequence model)
- Francisella tularensis subsp. tularensis (strain FSC 198): purT (Q14FN7; physiological direction left-to-right; by sequence model)
- Francisella tularensis subsp. tularensis (strain SCHU S4 / Schu 4): purT (Q5NE84; physiological direction left-to-right; by sequence model)
- Francisella tularensis subsp. tularensis (strain WY96-3418): purT (A4IVS8; physiological direction left-to-right; by sequence model)
- Geobacter metallireducens (strain ATCC 53774 / DSM 7210 / GS-15): purT (Q39QR8; physiological direction left-to-right; by sequence model)
- Haemophilus ducreyi (strain 35000HP / ATCC 700724): purT (Q7VNI4; physiological direction left-to-right; by sequence model)
- Hahella chejuensis (strain KCTC 2396): purT (Q2SJZ8; physiological direction left-to-right; by sequence model)
- Haloquadratum walsbyi (strain DSM 16790 / HBSQ001): purT (Q18K60; physiological direction left-to-right; by sequence model)
- Herminiimonas arsenicoxydans: purT (A4G4X3; physiological direction left-to-right; by sequence model)
- Histophilus somni (strain 129Pt) (Haemophilus somnus): purT (Q0I203; physiological direction left-to-right; by sequence model)
- Hydrogenovibrio crunogenus (strain DSM 25203 / XCL-2) (Thiomicrospira crunogena): purT (Q31DQ3; physiological direction left-to-right; by sequence model)
- Ignicoccus hospitalis (strain KIN4/I / DSM 18386 / JCM 14125): purT (A8ACE0; physiological direction left-to-right; by sequence model)
- Janthinobacterium sp. (strain Marseille) (Minibacterium massiliensis): purT (A6SZI7; physiological direction left-to-right; by sequence model)
- Klebsiella variicola (strain 342) (Klebsiella pneumoniae): purT (B5XQ21; physiological direction left-to-right; by sequence model)
- Leptospira borgpetersenii serovar Hardjo-bovis (strain JB197): purT (Q04P21; physiological direction left-to-right; by sequence model)
- Leptospira borgpetersenii serovar Hardjo-bovis (strain L550): purT (Q056L2; physiological direction left-to-right; by sequence model)
- Leptospira interrogans serogroup Icterohaemorrhagiae serovar Lai (strain 56601): purT (Q8EYF0; physiological direction left-to-right; by sequence model)
- Leptospira interrogans serogroup Icterohaemorrhagiae serovar copenhageni (strain Fiocruz L1-130): purT (Q72LY0; physiological direction left-to-right; by sequence model)
- Leptothrix cholodnii (strain ATCC 51168 / LMG 8142 / SP-6) (Leptothrix discophora (strain SP-6)): purT (B1Y650; physiological direction left-to-right; by sequence model)
- Mannheimia haemolytica (Pasteurella haemolytica): purT (P46927; physiological direction left-to-right; by sequence model)
- Mannheimia succiniciproducens (strain KCTC 0769BP / MBEL55E): purT (Q65VI3; physiological direction left-to-right; by sequence model)
- Maridesulfovibrio salexigens (strain ATCC 14822 / DSM 2638 / NCIMB 8403 / VKM B-1763) (Desulfovibrio salexigens): purT (C6BV99; physiological direction left-to-right; by sequence model)
- Marinobacter nauticus (strain ATCC 700491 / DSM 11845 / VT8) (Marinobacter aquaeolei): purT (A1U3I4; physiological direction left-to-right; by sequence model)
- Methanocaldococcus jannaschii (strain ATCC 43067 / DSM 2661 / JAL-1 / JCM 10045 / NBRC 100440) (Methanococcus jannaschii): purT (Q58881; physiological direction left-to-right; by sequence model)
- Methanocella arvoryzae (strain DSM 22066 / NBRC 105507 / MRE50): purT (Q0W4L8; physiological direction left-to-right; by sequence model)
- Methanococcus aeolicus (strain ATCC BAA-1280 / DSM 17508 / OCM 812 / Nankai-3): purT (A6UUH1; physiological direction left-to-right; by sequence model)
- Methanococcus maripaludis (strain C5 / ATCC BAA-1333): purT (A4G068; physiological direction left-to-right; by sequence model)
- Methanococcus maripaludis (strain C7 / ATCC BAA-1331): purT (A6VIB2; physiological direction left-to-right; by sequence model)
- Methanococcus maripaludis (strain DSM 14266 / JCM 13030 / NBRC 101832 / S2 / LL): purT (Q6M0Z5; physiological direction left-to-right; by sequence model)
- Methanococcus vannielii (strain ATCC 35089 / DSM 1224 / JCM 13029 / OCM 148 / SB): purT (A6URA6; physiological direction left-to-right; by sequence model)
- Methylobacillus flagellatus (strain ATCC 51484 / DSM 6875 / VKM B-1610 / KT): purT (Q1H1W4; physiological direction left-to-right; by sequence model)
- Methylococcus capsulatus (strain ATCC 33009 / NCIMB 11132 / Bath): purT (Q606K7; physiological direction left-to-right; by sequence model)
- Mycobacteroides abscessus (strain ATCC 19977 / DSM 44196 / CCUG 20993 / CIP 104536 / JCM 13569 / NCTC 13031 / TMC 1543 / L948) (Mycobacterium abscessus): purT (B1MKI7; physiological direction left-to-right; by sequence model)
- Mycolicibacterium gilvum (strain PYR-GCK) (Mycobacterium gilvum (strain PYR-GCK)): purT (A4T9D5; physiological direction left-to-right; by sequence model)
- Mycolicibacterium smegmatis (strain ATCC 700084 / mc(2)155) (Mycobacterium smegmatis): purT (A0R2Y2; physiological direction left-to-right; by sequence model)
- Mycolicibacterium vanbaalenii (strain DSM 7251 / JCM 13017 / BCRC 16820 / KCTC 9966 / NRRL B-24157 / PYR-1) (Mycobacterium vanbaalenii): purT (A1TE53; physiological direction left-to-right; by sequence model)
- Nitratidesulfovibrio vulgaris (strain ATCC 29579 / DSM 644 / CCUG 34227 / NCIMB 8303 / VKM B-1760 / Hildenborough) (Desulfovibrio vulgaris): purT (Q72E56; physiological direction left-to-right; by sequence model)
- Nitratidesulfovibrio vulgaris (strain DP4) (Desulfovibrio vulgaris): purT (A1VFP6; physiological direction left-to-right; by sequence model)
- Nitratidesulfovibrio vulgaris (strain DSM 19637 / Miyazaki F) (Desulfovibrio vulgaris): purT (B8DJ34; physiological direction left-to-right; by sequence model)
- Nitratiruptor sp. (strain SB155-2): purT (A6Q186; physiological direction left-to-right; by sequence model)
- Nostoc sp. (strain PCC 7120 / SAG 25.82 / UTEX 2576): purT (Q8YXB6; physiological direction left-to-right; by sequence model)
- Oleidesulfovibrio alaskensis (strain ATCC BAA-1058 / DSM 17464 / G20) (Desulfovibrio alaskensis): purT (Q30XN3; physiological direction left-to-right; by sequence model)
- Parabacteroides distasonis (strain ATCC 8503 / DSM 20701 / CIP 104284 / JCM 5825 / NCTC 11152): purT (A6LHW2; physiological direction left-to-right; by sequence model)
- Paraburkholderia xenovorans (strain LB400): purT (Q142Q7; physiological direction left-to-right; by sequence model)
- Paracidovorax citrulli (strain AAC00-1) (Acidovorax citrulli): purT (A1TV10; physiological direction left-to-right; by sequence model)
- Parasynechococcus marenigrum (strain WH8102): purT (Q7U3B3; physiological direction left-to-right; by sequence model)
- Pasteurella multocida (strain Pm70): purT (Q9CLZ5; physiological direction left-to-right; by sequence model)
- Pectobacterium atrosepticum (strain SCRI 1043 / ATCC BAA-672) (Erwinia carotovora subsp. atroseptica): purT (Q6D4B6; physiological direction left-to-right; by sequence model)
- Pectobacterium carotovorum subsp. carotovorum (strain PC1): purT (C6DFT2; physiological direction left-to-right; by sequence model)
- Pelobacter propionicus (strain DSM 2379 / NBRC 103807 / OttBd1): purT (A1ANT6; physiological direction left-to-right; by sequence model)
- Phocaeicola vulgatus (strain ATCC 8482 / DSM 1447 / JCM 5826 / CCUG 4940 / NBRC 14291 / NCTC 11154) (Bacteroides vulgatus): purT (A6L404; physiological direction left-to-right; by sequence model)
- Photobacterium profundum (strain SS9): purT (Q6LRI4; physiological direction left-to-right; by sequence model)
- Polaromonas naphthalenivorans (strain CJ2): purT (A1VT89; physiological direction left-to-right; by sequence model)
- Polaromonas sp. (strain JS666 / ATCC BAA-500): purT (Q12FU8; physiological direction left-to-right; by sequence model)
- Prochlorococcus marinus (strain AS9601): purT (A2BRG6; physiological direction left-to-right; by sequence model)
- Prochlorococcus marinus (strain MIT 9301): purT (A3PD91; physiological direction left-to-right; by sequence model)
- Prochlorococcus marinus (strain MIT 9303): purT (A2CE36; physiological direction left-to-right; by sequence model)
- Prochlorococcus marinus (strain MIT 9312): purT (Q31AM1; physiological direction left-to-right; by sequence model)
- Prochlorococcus marinus (strain MIT 9313): purT (Q7V3S4; physiological direction left-to-right; by sequence model)
- Prochlorococcus marinus (strain MIT 9515): purT (A2BWY5; physiological direction left-to-right; by sequence model)
- Prochlorococcus marinus (strain NATL1A): purT (A2C2S8; physiological direction left-to-right; by sequence model)
- Prochlorococcus marinus (strain NATL2A): purT (Q46KI4; physiological direction left-to-right; by sequence model)
- Prochlorococcus marinus (strain SARG / CCMP1375 / SS120): purT (Q7VBB3; physiological direction left-to-right; by sequence model)
- Prochlorococcus marinus subsp. pastoris (strain CCMP1986 / NIES-2087 / MED4): purT (Q7V179; physiological direction left-to-right; by sequence model)
- Proteus mirabilis (strain HI4320): purT (B4F1Q4; physiological direction left-to-right; by sequence model)
- Pseudomonas aeruginosa (strain ATCC 15692 / DSM 22644 / CIP 104116 / JCM 14847 / LMG 12228 / 1C / PRS 101 / PAO1): purT (Q9HXP3; physiological direction left-to-right; by sequence model)
- Pseudomonas aeruginosa (strain LESB58): purT (B7UYK0; physiological direction left-to-right; by sequence model)
- Pseudomonas aeruginosa (strain UCBPP-PA14): purT (Q02RM4; physiological direction left-to-right; by sequence model)
- Pseudomonas entomophila (strain DSM 28517 / CCUG 61470 / CECT 7985 / L48): purT (Q1I5Y3; physiological direction left-to-right; by sequence model)
- Pseudomonas fluorescens (strain ATCC BAA-477 / NRRL B-23932 / Pf-5): purT (Q4KHR3; physiological direction left-to-right; by sequence model)
- Pseudomonas fluorescens (strain Pf0-1): purT (Q3KHJ9; physiological direction left-to-right; by sequence model)
- Pseudomonas fluorescens (strain SBW25): purT (C3K1H6; physiological direction left-to-right; by sequence model)
- Pseudomonas putida (strain ATCC 47054 / DSM 6125 / CFBP 8728 / NCIMB 11950 / KT2440): purT (Q88MW1; physiological direction left-to-right; by sequence model)
- Pseudomonas putida (strain GB-1): purT (B0KRH6; physiological direction left-to-right; by sequence model)
- Pseudomonas putida (strain W619): purT (B1JDF0; physiological direction left-to-right; by sequence model)
- Pseudomonas savastanoi pv. phaseolicola (strain 1448A / Race 6) (Pseudomonas syringae pv. phaseolicola (strain 1448A / Race 6)): purT (Q48LW5; physiological direction left-to-right; by sequence model)
- Pseudomonas syringae pv. syringae (strain B728a): purT (Q4ZWZ4; physiological direction left-to-right; by sequence model)
- Pseudomonas syringae pv. tomato (strain ATCC BAA-871 / DC3000): purT (Q886V7; physiological direction left-to-right; by sequence model)
- Psychromonas ingrahamii (strain DSM 17664 / CCUG 51855 / 37): purT (A1SWW0; physiological direction left-to-right; by sequence model)
- Pyrococcus abyssi (strain GE5 / Orsay): purT (Q9UY67; physiological direction left-to-right; by sequence model)
- Pyrococcus furiosus (strain ATCC 43587 / DSM 3638 / JCM 8422 / Vc1): purT (Q8U3M7; physiological direction left-to-right; by sequence model)
- Pyrococcus horikoshii (strain ATCC 700860 / DSM 12428 / JCM 9974 / NBRC 100139 / OT-3): purT (O58056; physiological direction left-to-right; by sequence model)
- Rhodococcus jostii (strain RHA1): purT (Q0SEI4; physiological direction left-to-right; by sequence model)
- Saccharolobus solfataricus (strain ATCC 35092 / DSM 1617 / JCM 11322 / P2) (Sulfolobus solfataricus): purT (Q981B9; physiological direction left-to-right; by sequence model)
- Salmonella arizonae (strain ATCC BAA-731 / CDC346-86 / RSK2980): purT (A9MNE8; physiological direction left-to-right; by sequence model)
- Salmonella choleraesuis (strain SC-B67): purT (Q57NB7; physiological direction left-to-right; by sequence model)
- Salmonella dublin (strain CT_02021853): purT (B5FSQ0; physiological direction left-to-right; by sequence model)
- Salmonella newport (strain SL254): purT (B4SVD3; physiological direction left-to-right; by sequence model)
- Salmonella paratyphi A (strain AKU_12601): purT (B5BH72; physiological direction left-to-right; by sequence model)
- Salmonella paratyphi A (strain ATCC 9150 / SARB42): purT (Q5PIA0; physiological direction left-to-right; by sequence model)
- Salmonella paratyphi B (strain ATCC BAA-1250 / SPB7): purT (A9MUY8; physiological direction left-to-right; by sequence model)
- Salmonella paratyphi C (strain RKS4594): purT (C0Q2G8; physiological direction left-to-right; by sequence model)
- Salmonella schwarzengrund (strain CVM19633): purT (B4TYQ6; physiological direction left-to-right; by sequence model)
- Salmonella typhi: purT (Q8Z5X3; physiological direction left-to-right; by sequence model)
- Salmonella typhimurium (strain LT2 / SGSC1412 / ATCC 700720): purT (Q8ZNW5; physiological direction left-to-right; by sequence model)
- Shewanella amazonensis (strain ATCC BAA-1098 / SB2B): purT (A1S9F3; physiological direction left-to-right; by sequence model)
- Shewanella baltica (strain OS155 / ATCC BAA-1091): purT (A3D1A0; physiological direction left-to-right; by sequence model)
- Shewanella baltica (strain OS185): purT (A6WK72; physiological direction left-to-right; by sequence model)
- Shewanella frigidimarina (strain NCIMB 400): purT (Q07YK6; physiological direction left-to-right; by sequence model)
- Shewanella oneidensis (strain ATCC 700550 / JCM 31522 / CIP 106686 / LMG 19005 / NCIMB 14063 / MR-1): purT (Q8EBB7; physiological direction left-to-right; by sequence model)
- Shewanella putrefaciens (strain CN-32 / ATCC BAA-453): purT (A4Y447; physiological direction left-to-right; by sequence model)
- Shewanella sp. (strain ANA-3): purT (A0L052; physiological direction left-to-right; by sequence model)
- Shewanella sp. (strain MR-4): purT (Q0HFS6; physiological direction left-to-right; by sequence model)
- Shewanella sp. (strain MR-7): purT (Q0HS20; physiological direction left-to-right; by sequence model)
- Shewanella sp. (strain W3-18-1): purT (A1RMT4; physiological direction left-to-right; by sequence model)
- Shigella boydii serotype 18 (strain CDC 3083-94 / BS512): purT (B2U494; physiological direction left-to-right; by sequence model)
- Shigella boydii serotype 4 (strain Sb227): purT (Q322G6; physiological direction left-to-right; by sequence model)
- Shigella dysenteriae serotype 1 (strain Sd197): purT (Q32HB3; physiological direction left-to-right; by sequence model)
- Shigella flexneri: purT (Q83KS0; physiological direction left-to-right; by sequence model)
- Shigella flexneri serotype 5b (strain 8401): purT (Q0T3V7; physiological direction left-to-right; by sequence model)
- Shigella sonnei (strain Ss046): purT (Q3Z2K0; physiological direction left-to-right; by sequence model)
- Sodalis glossinidius (strain morsitans): purT (Q2NTH8; physiological direction left-to-right; by sequence model)
- Solidesulfovibrio magneticus (strain ATCC 700980 / DSM 13731 / RS-1) (Desulfovibrio magneticus): purT (C4XMB3; physiological direction left-to-right; by sequence model)
- Stenotrophomonas maltophilia (strain K279a): purT (B2FTB9; physiological direction left-to-right; by sequence model)
- Stenotrophomonas maltophilia (strain R551-3): purT (B4SP00; physiological direction left-to-right; by sequence model)
- Stutzerimonas stutzeri (strain A1501) (Pseudomonas stutzeri): purT (A4VIT1; physiological direction left-to-right; by sequence model)
- Sulfolobus acidocaldarius (strain ATCC 33909 / DSM 639 / JCM 8929 / NBRC 15157 / NCIMB 11770): purT (Q4JC46; physiological direction left-to-right; by sequence model)
- Sulfurimonas denitrificans (strain ATCC 33889 / DSM 1251) (Thiomicrospira denitrificans (strain ATCC 33889 / DSM 1251)): purT (Q30UL7; physiological direction left-to-right; by sequence model)
- Sulfurisphaera tokodaii (strain DSM 16993 / JCM 10545 / NBRC 100140 / 7) (Sulfolobus tokodaii): purT (Q96Y60; physiological direction left-to-right; by sequence model)
- Sulfurovum sp. (strain NBC37-1): purT (A6Q6K6; physiological direction left-to-right; by sequence model)
- Synechococcus elongatus (strain ATCC 33912 / PCC 7942 / FACHB-805) (Anacystis nidulans R2): purT (Q31QP9; physiological direction left-to-right; by sequence model)
- Synechococcus sp. (strain ATCC 27144 / PCC 6301 / SAUG 1402/1) (Anacystis nidulans): purT (Q5N3J5; physiological direction left-to-right; by sequence model)
- Synechococcus sp. (strain CC9311): purT (Q0I600; physiological direction left-to-right; by sequence model)
- Synechococcus sp. (strain CC9605): purT (Q3AG69; physiological direction left-to-right; by sequence model)
- Synechococcus sp. (strain CC9902): purT (Q3AUF2; physiological direction left-to-right; by sequence model)
- Synechococcus sp. (strain RCC307): purT (A5GX22; physiological direction left-to-right; by sequence model)
- Synechococcus sp. (strain WH7803): purT (A5GPT7; physiological direction left-to-right; by sequence model)
- Synechocystis sp. (strain ATCC 27184 / PCC 6803 / Kazusa): purT (Q55336; physiological direction left-to-right; by sequence model)
- Syntrophotalea carbinolica (strain DSM 2380 / NBRC 103641 / GraBd1) (Pelobacter carbinolicus): purT (Q3A5Q4; physiological direction left-to-right; by sequence model)
- Thermococcus kodakarensis (strain ATCC BAA-918 / JCM 12380 / KOD1) (Pyrococcus kodakaraensis (strain KOD1)): purT (Q5JFN8; physiological direction left-to-right; by sequence model)
- Thioalkalivibrio sulfidiphilus (strain HL-EbGR7): purT (B8GRA4; physiological direction left-to-right; by sequence model)
- Thiobacillus denitrificans (strain ATCC 25259 / T1): purT (Q3SKP9; physiological direction left-to-right; by sequence model)
- Tolumonas auensis (strain DSM 9187 / NBRC 110442 / TA 4): purT (C4LDC0; physiological direction left-to-right; by sequence model)
- Trichormus variabilis (strain ATCC 29413 / PCC 7937) (Anabaena variabilis): purT (Q3M8Q4; physiological direction left-to-right; by sequence model)
- Variovorax paradoxus (strain S110): purT (C5CP83; physiological direction left-to-right; by sequence model)
- Vibrio campbellii (strain ATCC BAA-1116): purT (A7MVH5; physiological direction left-to-right; by sequence model)
- Vibrio cholerae serotype O1 (strain ATCC 39315 / El Tor Inaba N16961): purT (Q9KSM8; physiological direction left-to-right; by sequence model)
- Vibrio cholerae serotype O1 (strain M66-2): purT (C3LLS4; physiological direction left-to-right; by sequence model)
- Vibrio parahaemolyticus serotype O3:K6 (strain RIMD 2210633): purT (Q87Q53; physiological direction left-to-right; by sequence model)
- Vibrio vulnificus (strain CMCP6): purT (Q8DA32; physiological direction left-to-right; by sequence model)
- Vibrio vulnificus (strain YJ016): purT (Q7MK47; physiological direction left-to-right; by sequence model)
- Wigglesworthia glossinidia brevipalpis: purT (Q8D2R3; physiological direction left-to-right; by sequence model)
- Wolinella succinogenes (strain ATCC 29543 / DSM 1740 / CCUG 13145 / JCM 31913 / LMG 7466 / NCTC 11488 / FDC 602W) (Vibrio succinogenes): purT (Q7M8I0; physiological direction left-to-right; by sequence model)
- Xanthomonas campestris pv. campestris (strain 8004): purT (Q4US21; physiological direction left-to-right; by sequence model)
- Xanthomonas campestris pv. campestris (strain ATCC 33913 / DSM 3586 / NCPPB 528 / LMG 568 / P 25): purT (Q8PBI2; physiological direction left-to-right; by sequence model)
- Xanthomonas campestris pv. campestris (strain B100): purT (B0RY47; physiological direction left-to-right; by sequence model)
- Xanthomonas citri pv. citri (strain 306): purT (Q8PN36; physiological direction left-to-right; by sequence model)
- Xanthomonas euvesicatoria pv. vesicatoria (strain 85-10) (Xanthomonas campestris pv. vesicatoria): purT (Q3BW63; physiological direction left-to-right; by sequence model)
- Xanthomonas oryzae pv. oryzae (strain KACC10331 / KXO85): purT (Q5GWZ8; physiological direction left-to-right; by sequence model)
- Xanthomonas oryzae pv. oryzae (strain MAFF 311018): purT (Q2P047; physiological direction left-to-right; by sequence model)
- Xanthomonas oryzae pv. oryzae (strain PXO99A): purT (B2SRI5; physiological direction left-to-right; by sequence model)
- Yersinia enterocolitica serotype O:8 / biotype 1B (strain NCTC 13174 / 8081): purT (A1JLK9; physiological direction left-to-right; by sequence model)
- Yersinia pestis: purT (Q7CHW4; physiological direction left-to-right; by sequence model)
- Yersinia pestis (strain Pestoides F): purT (A4TKC7; physiological direction left-to-right; by sequence model)
- Yersinia pestis bv. Antiqua (strain Angola): purT (A9R5W9; physiological direction left-to-right; by sequence model)
- Yersinia pestis bv. Antiqua (strain Antiqua): purT (Q1C8V8; physiological direction left-to-right; by sequence model)
- Yersinia pestis bv. Antiqua (strain Nepal516): purT (Q1CH54; physiological direction left-to-right; by sequence model)
- Yersinia pseudotuberculosis serotype I (strain IP32953): purT (Q66BW5; physiological direction left-to-right; by sequence model)
- Yersinia pseudotuberculosis serotype IB (strain PB1/+): purT (B2K0H3; physiological direction left-to-right; by sequence model)
- Yersinia pseudotuberculosis serotype O:3 (strain YPIII): purT (B1JP38; physiological direction left-to-right; by sequence model)

Literature: PMID:8226647, PMID:8501063, PMID:9184151, PMID:27113361, PMID:8117714, PMID:10913290, PMID:11953435

Enzyme classification: EC 6.3.1.21, phosphoribosylglycinamide formyltransferase 2
Gene Ontology function: GO:0043815 phosphoribosylglycinamide formyltransferase 2 activity
Cross-references: EcoCyc GARTRANSFORMYL2-RXN; MetaCyc GARTRANSFORMYL2-RXN; KEGG R06974
Rhea entry RHEA:24829.
